SynGO synapse annotation of Nsg1
Organism: Rattus norvegicus
Type: Gene Ontology causal activity model
Rationale: Fig.4 NEEP21 localizes to wortmannin-sensitive endosomal compartment cortical neurons: "This shows that NEEP21 localizes to a wortmannin-sensitive endosomal compartment." 11/12/2017 Pim - The endosomal compartment marked by NEEP21 is not show to be spacial associated with synapses in Fig.4 but to reside in the dendritic compartment (Fig.7). In Fig.8 the role of NEEP21 is shown in the endosomal recycling of AMPARs. Therefore the endosomal compartment is admissible as a 'postsynaptic endosome (GO:0098845)' for SynGO.. Experimental description: "Cortical rat neurons were prepared as described (Hirling et al., 2000). Hippocampal neurons were prepared from P0 rats."
Gene products: Nsg1

Annotated activities:
1. activity of Nsg1 [cell-based assay, confocal microscopy, immunodetection assay: PMID 12070131]
   occurs in: postsynaptic endosome (part of glutamatergic synapse (part of cerebral cortex)) [PMID 12070131]